Automatic matches of the figure's words to Homo sapiens gene names (unchecked): PIK3CA, PIK3CB, PIK3CD, PIK3CG, PIK3R3, PIK3R4, PIK3R5, PIK3R6, PIK3R1, PIK3R2, AKT1, AKT2, AKT3, RPS6KB1, RPS6KB2, YTHDF1, PLK1

Caption: A schematic diagram for the role of YTHDF1 in prostate cancer progression. ELK1 directly interacts with the promoter region of YTHDF1 to regulate the transcriptional activation of YTHDF1. Dysregulated YTHDF1 promotes PLK1 translational efficiency by recognizing and directly binding to m6A modification of the 3ʹUTR region of PLK1 mRNA, thereby regulating the activation of the PI3K/AKT signaling pathway and contributing to prostate cancer tumorigenesis and metastasis.
Paper: ELK1-mediated YTHDF1 drives prostate cancer progression by facilitating the translation of Polo-like kinase 1 in an m6A dependent manner. Peizhang Li, et al. Int J Biol Sci. 2022;18(16):6145-6162. PMC9682537, F8
Pathway figure: ELK1-mediated YTHDF1 drives prostate cancer progression by facilitating the translation of Polo-like kinase 1 in an m6A dependent manner
